Fxr1 (MGI:MGI:104860)
GO-CAM causal activity model. Organism: Mus musculus.

Annotated activities:
- Fxr1 has G-quadruplex RNA binding [direct assay: PMID 17170008]
- Fxr1 has mRNA 3'-UTR binding [direct assay: PMID 15548538]
- Fxr1 acts causally upstream of or within muscle organ development (results in development of skeletal musculature) [mutant phenotype: PMID 15128702]
- Fxr1 acts causally upstream of or within negative regulation of translation [direct assay: PMID 15548538]
- Fxr1 has not G-quadruplex RNA binding [direct assay: PMID 17170008]
- Fxr1 has ribonucleoprotein complex binding [direct assay: PMID 11178106]
Other statements:
- Fxr1 (located in axon) [direct assay: PMID 22022532]
- Fxr1 (located in costamere (part of cell of skeletal muscle)) [direct assay: PMID 15128702]
- Fxr1 (located in cytoplasm (part of cell of skeletal muscle)) [direct assay: PMID 11178106]
- Fxr1 (located in cytoplasm) [direct assay: PMID 15548538]
- Fxr1 (located in dendrite) [direct assay: PMID 22022532]
- Fxr1 (located in dendritic spine) [direct assay: PMID 22022532]
- Fxr1 (located in nucleus (part of myoblast)) [direct assay: PMID 11178106]
- Fxr1 (located in perinuclear region of cytoplasm) [direct assay: PMID 22022532]
- Fxr1 (located in ribonucleoprotein granule) [direct assay: PMID 22022532]
- Fxr1 (located in ribosome (part of cell of skeletal muscle)) [direct assay: PMID 11178106]
- Fxr1 (located in ribosome) [direct assay: PMID 22022532]
- Fxr1 (part of obsolete polysome (part of cell of skeletal muscle)) [direct assay: PMID 11178106]